ent-7alpha-hydroxykaur-16-en-19-oate + 2 reduced [2Fe-2S]-[ferredoxin] + O2 + 2 H(+) = gibberellin A12 aldehyde + 2 oxidized [2Fe-2S]-[ferredoxin] + 2 H2O
Rhea reaction RHEA:61552

Left side:
- ent-7alpha-hydroxykaur-16-en-19-oate [ent-7α-hydroxykaur-16-en-19-oate]: CHEBI:57298; formula C20H29O3, charge -1; SMILES C=C1C[C@]23C[C@H]1CC[C@H]2[C@]1(C)CCC[C@@](C)(C(=O)[O-])[C@H]1C[C@@H]3O
- O2 [dioxygen]: CHEBI:15379; formula O2, charge 0; SMILES O=O
- 2 x reduced [2Fe-2S]-[ferredoxin]: GENERIC:10001; reactive part [2Fe-2S](1+) (CHEBI:33738)
- 2 x H(+) [hydron]: CHEBI:15378; formula H, charge 1; SMILES [H+]
Right side:
- gibberellin A12 aldehyde [gibberellin A12 aldehyde(1−)]: CHEBI:57432; formula C20H27O3, charge -1; SMILES C=C1C[C@]23C[C@H]1CC[C@H]2[C@]1(C)CCC[C@@](C)(C(=O)[O-])[C@H]1[C@@H]3C=O
- 2 x oxidized [2Fe-2S]-[ferredoxin]: GENERIC:10000; reactive part [2Fe-2S](2+) (CHEBI:33737)
- 2 x H2O [water]: CHEBI:15377; formula H2O, charge 0; SMILES O
Reaction SMILES (left to right): [H][C@]12C[C@H](O)[C@]34CC(=C)[C@H](CC[C@@]3([H])[C@]1(C)CCC[C@@]2(C)C(=O)[O-])C4.S1[Fe]S[Fe+]1.S1[Fe]S[Fe+]1.O=O.[H+].[H+]>>[H][C@]12CC[C@]3([H])[C@](CC1=C)(C2)[C@@H](C=O)[C@@]1([H])[C@@]3(C)CCC[C@@]1(C)C(=O)[O-].S1[Fe+]S[Fe+]1.S1[Fe+]S[Fe+]1.[H]O[H].[H]O[H]
Status: approved, chemically balanced.
Comment: RHEA:61552 part of RHEA:13921

Literature: PMID:27842068, PMID:27934361
